NFKB: A Coordinator for Epigenetic Regulation by MLL
NF-κB: A Coordinator for Epigenetic Regulation by MLL. Susumu Goyama, et al. Cancer Cell. 2013 Oct 14;24(4):401-402. PMC4147035, Figure 1

Inhibition of IKK/NF-κB signaling results in loss of epigenetic marks on HOXA9 and MEIS1 promoters, which ultimately induces cell-cycle arrest, apoptosis, and differentiation in MLL fusion leukemia cells. me3, trimethylation; me2, dimethylation. The figure is modeled on the online graphical abstract in , with some modifications.

Possible Homo sapiens genes, matched automatically to the figure's text: RELA, HOXA9, MEIS1, DOT1L
